regulators of bone mineralization

Organism: Homo sapiens
Source: BioCarta (as imported by the Pathway Interaction Database) npp1pathway

Steps (the source gives no order; links and order are inferred where one step's product is used by another):

(1) Gene expression
Product: OPN (SPP1)
Activators (+): diphosphate [cytoplasm]
Followed by: step 2

(2)
Outputs: Hydroxyapatite
Takes place in: cytoplasm
Catalyst: Pi
Inhibited by: diphosphate | OPN (SPP1)
Followed by: step 4

(3) Gene expression
Product: nucleotide pyrophosphatase (ENPP1)
Inhibited by: diphosphate [cytoplasm]
Followed by: step 4, step 6

(4) Complex assembly
Inputs: BSP (IBSP) [cytoplasm] + collagen IV [extracellular region] + TNAP (ALPL) + nucleotide pyrophosphatase (ENPP1) + Hydroxyapatite [cytoplasm]
Outputs: Hydroxyapatite/BSP/collagen IV/TNAP/NPP1
Where:
  collagen IV = complex of collagen type IV alpha 6 (COL4A6), collagen type IV alpha 5 (COL4A5), collagen type IV alpha 3 (COL4A3), collagen type IV alpha 1 (COL4A1), collagen type IV alpha 4 (COL4A4), collagen type IV alpha 2 (COL4A2)
  Hydroxyapatite/BSP/collagen IV/TNAP/NPP1 = complex of collagen type IV alpha 6 (COL4A6), collagen type IV alpha 5 (COL4A5), nucleotide pyrophosphatase (ENPP1), Hydroxyapatite, BSP (IBSP), collagen type IV alpha 3 (COL4A3), collagen type IV alpha 1 (COL4A1), collagen type IV alpha 4 (COL4A4), collagen type IV alpha 2 (COL4A2), TNAP (ALPL)
Followed by: step 5

(5)
Inputs: Hydroxyapatite/BSP/collagen IV/TNAP/NPP1
Outputs: Hydroxyapatite/BSP/collagen IV/TNAP/NPP1 [extracellular region]

(6)
Inputs: atp
Outputs: adenosine 5'-phosphate + diphosphate [cytoplasm]
Catalyst: nucleotide pyrophosphatase (ENPP1)

(7) Gene expression
Product: ANK (ANKH)
Inhibited by: diphosphate [cytoplasm]
Followed by: step 8

(8) Transport
Inputs: diphosphate [cytoplasm]
Outputs: diphosphate [extracellular region]
Catalyst: ANK (ANKH)

(9)
Inputs: diphosphate [cytoplasm]
Outputs: 2 Pi
Catalyst: TNAP (ALPL)

Participating genes (11): ALPL, ANKH, COL4A1, COL4A2, COL4A3, COL4A4, COL4A5, COL4A6, ENPP1, IBSP, SPP1